Pyroxsulam: biotransformation pathway (enviPath, EAWAG-SOIL)

The route and rate of degradation of pyroxsulam was investigated in a series of radiolabelled and non-radiolabelled laboratory studies under aerobic, sterile and anaerobic conditions; the potential effect of sunlight on degradation was also studied. A standard aerobic degradation study under non-sterile laboratory conditions led to pyroxsulam degrading to <5% AR after 133 days. Aerobic degradation led to the formation of five metabolites: 7-OH-XDE-742 (max 13.7% AR, 3 DAT), 5-OH-XDE- 742 (max 24.1% AR, 3 DAT), 6-Cl-7-OH-XDE-742 (max 26.2% AR, 7 DAT) and the minor metabolite PSA (max 5.9% AR, 29 DAT). In this study non extractable residues (NERs) were formed at a high level (max 89.6% AR, 133 DAT); the two soils with the most alkali pH values (LUFA and Bruch West), had the highest levels of NERs with <5% mineralisation and >70% non-extracted residues at 100 days. The significant metabolites identified in the aerobic degradation studies were 7-OHXDE- 742, 5-OH-XDE-742, 6-Cl-7-OH-XDE-742, PSA and pyridine sulfonamide. In aerobic soil the 5-OH-XDE-742 metabolite reached a maximum of 24.4%AR, the 7- OH-XDE-742 metabolite reached a maximum of 13.7%AR, the 6-Cl-7-OH-XDE-742 reached a maximum of 26.2%AR. Pyridine-sulfonamide reached a maximum concentration of 13.2%AR. Pyridine cyanosulfonamide reached >5% on two separate time points in one soil, though these were not consecutive, (max. 81.%AR) and the sulfonic acid metabolite (PSA) was >5% at 2 consecutive time points in one soil (max. 5.9%). Mineralisation to CO2 was up to 15.6%AR and NER reached a maximum of 91.6%AR after 133 days.